1-deoxy-D-xylulose 5-phosphate biosynthesis in Salmonella paratyphi B (strain ATCC BAA-1250 / SPB7)

Class: Metabolic intermediate biosynthesis

Sub-pathway: 1-deoxy-D-xylulose 5-phosphate from D-glyceraldehyde 3-phosphate and pyruvate
Step 1 of 1: 1-deoxy-D-xylulose-5-phosphate synthase, gene dxs (SPAB_03161), UniProt A9MX09, EC 2.2.1.7
  D-glyceraldehyde 3-phosphate + pyruvate + H(+) = 1-deoxy-D-xylulose 5-phosphate + CO2 [RHEA:12605]
  Cofactors: Mg(2+), thiamine diphosphate
  Evidence for the pathway: by sequence model
